HIVEP2 (HIVEP zinc finger 2)
Homo sapiens, CollecTRI2

Regulator class: DNA-binding transcription factor
Content: signed links from curated resources and from text mining of abstracts (ExTRI2); counts in brackets are statements of an increase or a decrease

Activated targets (11):
- BGLAP (bone gamma-carboxyglutamate protein): ExTRI2, GEREDB (2 up, 0 down); PMID 17311925
- CD27 (CD27 molecule): ExTRI2; PMID 21936769
- EREG (epiregulin): ExTRI2; PMID 8709229, 7760800
- FOS (Fos proto-oncogene, AP-1 transcription factor subunit): ExTRI2; PMID 16836985
- GRIA1 (glutamate ionotropic receptor AMPA type subunit 1): ExTRI2 (3 up, 0 down); PMID 35218885, 29233179
- GRIN2D (glutamate ionotropic receptor NMDA type subunit 2D): ExTRI2 (2 up, 0 down); PMID 35218885
- GZMB (granzyme B): ExTRI2; PMID 21936769
- IL2RB (interleukin 2 receptor subunit beta): ExTRI2; PMID 21936769
- PPARG (peroxisome proliferator activated receptor gamma): ExTRI2, TFactS, NTNU Curated (2 up, 0 down); PMID 16580992
- SP7 (Sp7 transcription factor): GEREDB; PMID 17311925
- SSTR2 (somatostatin receptor 2): ExTRI2, GOA, SIGNOR (4 up, 0 down); PMID 10207097, 26153216

Repressed targets (8):
- CYBA (cytochrome b-245 alpha chain): ExTRI2; PMID 23389689
- FASLG (Fas ligand): ExTRI2; PMID 17404274
- GFAP (glial fibrillary acidic protein): ExTRI2 (0 up, 2 down); PMID 23389689
- SERPINA3 (serpin family A member 3): ExTRI2; PMID 32450195
- CD69 (CD69 molecule): ExTRI2 (1 up, 2 down); PMID 20795536, 17404274, 21936769
- GATA3 (GATA binding protein 3): ExTRI2 (0 up, 3 down); PMID 35490426, 15699073, 20795536
- BAX (BCL2 associated X, apoptosis regulator): ExTRI2; PMID 21475200
- MYC (MYC proto-oncogene, bHLH transcription factor): ExTRI2, GEREDB (0 up, 2 down); PMID 11872163, 12866954, 21559565, 22294689, 8709229, 7838722, 10828444, 7760800

Targets with no sign in the literature, given a positive sign by the database's default rules (7):
- MYCN (MYCN proto-oncogene, bHLH transcription factor): ExTRI2; PMID 14624490
- HLA-A (major histocompatibility complex, class I, A): TRRUST; PMID 1409593
- HLA-C (major histocompatibility complex, class I, C): TRRUST; PMID 1409593
- HLA-G (major histocompatibility complex, class I, G): TRRUST; PMID 1409593
- HLA-B (major histocompatibility complex, class I, B): TRRUST; PMID 1409593
- HLA-F (major histocompatibility complex, class I, F): TRRUST; PMID 1409593
- HLA-E (major histocompatibility complex, class I, E): TRRUST; PMID 1409593
